RHEA:34283: 2 L-tyrosine + O2 = 2 L-dopa

Left side:
- 2 x L-tyrosine [L-tyrosine zwitterion]: CHEBI:58315; formula C9H11NO3, charge 0; SMILES [NH3+][C@@H](Cc1ccc(O)cc1)C(=O)[O-]
- O2 [dioxygen]: CHEBI:15379; formula O2, charge 0; SMILES O=O
Right side:
- 2 x L-dopa [L-dopa zwitterion]: CHEBI:57504; formula C9H11NO4, charge 0; SMILES [NH3+][C@@H](Cc1ccc(O)c(O)c1)C(=O)[O-]
Reaction SMILES (left to right): [NH3+][C@@H](CC1=CC=C(O)C=C1)C(=O)[O-].[NH3+][C@@H](CC1=CC=C(O)C=C1)C(=O)[O-].O=O>>[NH3+][C@@H](CC1=CC=C(O)C(O)=C1)C(=O)[O-].[NH3+][C@@H](CC1=CC=C(O)C(O)=C1)C(=O)[O-]
Status: approved, chemically balanced.
Cross-references: MetaCyc RXN-5861; KEGG R00731
Comment: RHEA:34283 part of RHEA:18117

Enzymes curated in Swiss-Prot (2 proteins, 1 organisms):
- Hahella sp. (strain CCB-MM4): BTA51_09820, Tyrosinase HcTyr1 (A0A261GRE4; experimental; PMID:39382070); BTA51_03560, Tyrosinase HcTyr2 (A0A261GVB1; experimental; PMID:39382070)

Literature: PMID:21416076, PMID:7873577
